A biosynthetic gene cluster
Organism: Brevibacillus laterosporus DSM 25 (NCBI taxon 1121121)
Biosynthetic class: NRPS, Type I
Locus: CP017705.1, positions 4751365-4791946
Annotation: completeness unknown, quality questionable.

Genes, in cluster order
- arsM (BrL25_22140, ATO51555.1; 263 aa, - strand): arsenite S-adenosylmethyltransferase. predicted role: biosynthetic, additional; domains PCMT
- BrL25_22145 (ATO52181.1; 121 aa, - strand): arsenate reductase (thioredoxin)
- BrL25_22150 (ATO51556.1; 352 aa, - strand): arsenical-resistance protein
- BrL25_22155 (ATO51557.1; 107 aa, - strand): transcriptional regulator. predicted role: regulatory
- BrL25_22160 (ATO51558.1; 160 aa, - strand): GNAT family N-acetyltransferase
- BrL25_22165 (ATO51559.1; 158 aa, - strand): hypothetical protein
- BrL25_22170 (ATO51560.1; 151 aa, - strand): hypothetical protein
- BrL25_22175 (ATO51561.1; 254 aa, - strand): endospore coat-associated protein YheC
- BrL25_22180 (ATO51562.1; 433 aa, - strand): MFS transporter. predicted role: transport
- BrL25_22185 (ATO51563.1; 6390 aa, - strand): non-ribosomal peptide synthetase. predicted role: biosynthetic; domain order Condensation_Starter - AMP-binding - PCP - Epimerization - TIGR01720 - Condensation_DCL - AMP-binding - PCP - Condensation_LCL - AMP-binding - PCP - Epimerization - TIGR01720 - Condensation_DCL - AMP-binding - PCP - Condensation_LCL - AMP-binding - PCP - Thioesterase
- BrL25_22190 (ATO51564.1; 511 aa, - strand): (2Fe-2S)-binding protein. predicted role: biosynthetic, additional; domains DAO
- BrL25_22195 (ATO51565.1; 125 aa, - strand): Replication termination protein
- BrL25_22200 (ATO51566.1; 224 aa, - strand): transcriptional regulator
- BrL25_22205 (ATO51567.1; 198 aa, + strand): hypothetical protein
- BrL25_22210 (ATO51568.1; 82 aa, - strand): hypothetical protein
- BrL25_22215 (ATO51569.1; 135 aa, + strand): DUF3221 domain-containing protein
- BrL25_22220 (ATO51570.1; 500 aa, - strand): hypothetical protein
- BrL25_22225 (ATO51571.1; 821 aa, - strand): peptidase
- BrL25_22230 (52 aa, - strand): transposase
- BrL25_22235 (ATO51572.1; 91 aa, - strand): transposase
- BrL25_22240 (ATO51573.1; 64 aa, - strand): hypothetical protein
- BrL25_22245 (ATO51574.1; 458 aa, - strand): branched-chain amino acid transport system II carrier protein

Assembly line
Modules named Unk have no recorded position, so they may be out of order or listed twice.
Module Unk01 on BrL25_22185 (NRPS type1): adenylation selecting tyrosine [Structure-based inference [PMID 27694801]]
Module Unk02 on BrL25_22185 (NRPS type1): adenylation selecting serine [Structure-based inference [PMID 27694801]]
Module Unk03 on BrL25_22185 (NRPS type1): adenylation selecting leucine [Structure-based inference [PMID 27694801]]
Module Unk04 on BrL25_22185 (NRPS type1): adenylation selecting tryptophan [Structure-based inference [PMID 27694801]]
Module Unk05 on BrL25_22185 (NRPS type1): adenylation selecting arginine [Structure-based inference [PMID 27694801]]

References: PMID 27694801

This cluster makes tauramamide (MIBiG BGC0001796).

Compounds
- tauramamide: C44H65N9O9, 863.4905 Da; SMILES CC(C)CCCCCC(=O)N[C@H](CC1=CC=C(O)C=C1)C(=O)N[C@@H](CO)C(=O)N[C@H](CC(C)C)C(=O)N[C@@H](CC1=CNC2=C1C=CC=C2)C(=O)N[C@@H](CCCNC(N)=N)C(O)=O; bioactivity: surfactant; database ids npatlas:NPA05010